Kinetic measurements of one enzymatic reaction
Phanerochaete chrysosporium: pyranose oxidase (EC 1.1.3.10).
  - forward direction; rate law Ping Pong Bi Bi; pH 8, 25 °C; Km(D-Glucose) 0.00143 M, kcat 111 s^-1, Vmax 0.000444 katal g^-1, concentration(D-Glucose) 0.001 to 0.05 M, Km(O2) 8.32e-05 M, concentration(O2) 7e-05 to 0.00107 M
  - forward direction; rate law Ping Pong Bi Bi; pH 4.5, 25 °C; kcat 80.1 s^-1, Vmax 0.00032 ± 5e-06 katal g^-1, kcat/Km(D-Glucose) 1.21e+04 M^-1 s^-1, concentration(O2) 0.00107 M, Km(D-Glucose) 0.0083 ± 0.0012 M
  - forward direction; rate law Ping Pong Bi Bi; pH 5, 25 °C; kcat/Km(D-Glucose) 3.91e+04 M^-1 s^-1, kcat 93.7 s^-1, concentration(O2) 0.00107 M, Km(D-Glucose) 0.0024 ± 4e-05 M, Vmax 0.000375 ± 1e-05 katal g^-1
  - forward direction; rate law Ping Pong Bi Bi; pH 4.5, 25 °C; concentration(O2) 0.00107 M, Vmax 0.0002283 ± 2e-05 katal g^-1, kcat 57.1 s^-1, Km(D-Glucose) 0.1107 ± 0.0025 M, kcat/Km(D-Glucose) 500 M^-1 s^-1
  - forward direction; rate law Ping Pong Bi Bi; pH 5, 25 °C; Vmax 0.00034 ± 3.333e-06 katal g^-1, concentration(O2) 0.00107 M, kcat 85 s^-1, Km(D-Glucose) 0.0419 ± 0.0013 M, kcat/Km(D-Glucose) 2000 M^-1 s^-1
  - forward direction; rate law Ping Pong Bi Bi; pH 5.5, 25 °C; kcat 95 s^-1, Vmax 0.00038 ± 3.333e-06 katal g^-1, concentration(O2) 0.00107 M, kcat/Km(D-Glucose) 9400 M^-1 s^-1, Km(D-Glucose) 0.0101 ± 0.0011 M
  - forward direction; rate law Ping Pong Bi Bi; pH 5, 25 °C; Vmax 0.0003667 ± 6.667e-06 katal g^-1, concentration(O2) 0.00107 M, kcat 91.7 s^-1, Km(D-Glucose) 0.0155 ± 0.0003 M, kcat/Km(D-Glucose) 5900 M^-1 s^-1
  - forward direction; rate law Ping Pong Bi Bi; pH 5.5, 25 °C; Vmax 0.0003917 ± 5e-06 katal g^-1, kcat 97.9 s^-1, kcat/Km(D-Glucose) 1.48e+04 M^-1 s^-1, concentration(O2) 0.00107 M, Km(D-Glucose) 0.0066 ± 0.0001 M
  - forward direction; rate law Ping Pong Bi Bi; pH 6, 25 °C; concentration(O2) 0.00107 M, Km(D-Glucose) 0.0038 ± 0.0005 M, kcat 105.4 s^-1, kcat/Km(D-Glucose) 2.77e+04 M^-1 s^-1, Vmax 0.0004217 ± 5e-06 katal g^-1
  - forward direction; rate law Ping Pong Bi Bi; pH 4.5, 25 °C; kcat 60.9 s^-1, concentration(O2) 0.00107 M, kcat/Km(D-Glucose) 300 M^-1 s^-1, Km(D-Glucose) 0.239 ± 0.027 M, Vmax 0.0002433 ± 2.333e-05 katal g^-1
  - forward direction; rate law Ping Pong Bi Bi; pH 5, 25 °C; Km(D-Glucose) 0.0569 ± 0.002 M, Vmax 0.0003083 ± 1e-05 katal g^-1, concentration(O2) 0.00107 M, kcat/Km(D-Glucose) 1400 M^-1 s^-1, kcat 77 s^-1
  - forward direction; rate law Ping Pong Bi Bi; pH 6, 25 °C; kcat/Km(D-Glucose) 1.08e+04 M^-1 s^-1, kcat 82.7 s^-1, concentration(O2) 0.00107 M, Vmax 0.00033 ± 1.333e-05 katal g^-1, Km(D-Glucose) 0.0077 ± 0.0005 M
  - forward direction; rate law Ping Pong Bi Bi; pH 6, 25 °C; Vmax 0.0003883 ± 3.333e-06 katal g^-1, concentration(O2) 0.00107 M, kcat/Km(D-Glucose) 7.84e+04 M^-1 s^-1, kcat 97.2 s^-1, Km(D-Glucose) 0.00124 ± 2e-05 M
  - forward direction; rate law Ping Pong Bi Bi; pH 7, 25 °C; concentration(O2) 0.00107 M, kcat 94.6 s^-1, Vmax 0.0003783 ± 1.667e-06 katal g^-1, Km(D-Glucose) 0.00127 ± 1e-05 M, kcat/Km(D-Glucose) 7.45e+04 M^-1 s^-1
  - forward direction; rate law Ping Pong Bi Bi; pH 8, 25 °C; kcat/Km(D-Glucose) 6.56e+04 M^-1 s^-1, kcat 84 s^-1, Vmax 0.0003367 ± 3.333e-06 katal g^-1, Km(D-Glucose) 0.00128 ± 2e-05 M, concentration(O2) 0.00107 M
  - forward direction; rate law Ping Pong Bi Bi; pH 7.5, 25 °C; kcat 107.9 s^-1, Km(D-Glucose) 0.00121 ± 2e-05 M, concentration(O2) 0.00107 M, kcat/Km(D-Glucose) 8.92e+04 M^-1 s^-1, Vmax 0.0004317 ± 5e-06 katal g^-1
  - forward direction; rate law Ping Pong Bi Bi; pH 8.5, 25 °C; Km(D-Glucose) 0.00117 ± 2e-05 M, Vmax 0.0004117 ± 5e-06 katal g^-1, kcat/Km(D-Glucose) 8.78e+04 M^-1 s^-1, concentration(O2) 0.00107 M, kcat 102.7 s^-1
  - forward direction; rate law Ping Pong Bi Bi; pH 9, 25 °C; Vmax 0.0004 ± 3.333e-06 katal g^-1, kcat 100.1 s^-1, concentration(O2) 0.00107 M, Km(D-Glucose) 0.00119 ± 2e-05 M, kcat/Km(D-Glucose) 8.41e+04 M^-1 s^-1
  - forward direction; rate law Ping Pong Bi Bi; pH 8.5, 25 °C; kcat 120.5 s^-1, Vmax 0.0004817 ± 5e-06 katal g^-1, concentration(O2) 0.00107 M, kcat/Km(D-Glucose) 9.79e+04 M^-1 s^-1, Km(D-Glucose) 0.00123 ± 3e-05 M
Phanerochaete chrysosporium: pyranose oxidase (EC 1.1.3.10), p2ox (Q6QWR1). Source: Pyranose 2-oxidase from Phanerochaete chrysosporium--further biochemical characterisation (PMID 9210340).
  - forward direction; rate law Ping Pong Bi Bi; pH 8, 25 °C; Km(D-Glucose) 0.00082 M, kcat 70 s^-1, kcat/Km(D-Glucose) 8.5e+04 M^-1 s^-1, concentration(O2) 0.00025 M
  - forward direction; rate law Ping Pong Bi Bi; pH 8, 25 °C; kcat 98.8 ± 1.2 s^-1, Km(D-Glucose) 0.00109 ± 2e-05 M, kcat/Km(D-Glucose) 9.06e+04 ± 2800 M^-1 s^-1, concentration(O2) 0.00107 M
  - forward direction; rate law Ping Pong Bi Bi; pH 8, 25 °C; concentration(D-Glucose) 0.1 M, Km(O2) 0.000125 M, kcat 109 s^-1
  - forward direction; rate law Ping Pong Bi Bi; pH 4, 25 °C; kcat 50 s^-1, Km(D-Glucose) 0.0854 ± 0.0019 M, concentration(O2) 0.00107 M, kcat/Km(D-Glucose) 600 M^-1 s^-1, Vmax 0.0002 ± 3.333e-06 katal g^-1
  - forward direction; rate law Ping Pong Bi Bi; pH 4.5, 25 °C; Km(D-Glucose) 0.0496 ± 0.0009 M, kcat 72.9 s^-1, kcat/Km(D-Glucose) 1500 M^-1 s^-1, concentration(O2) 0.00107 M, Vmax 0.0002917 ± 5e-06 katal g^-1
  - forward direction; rate law Ping Pong Bi Bi; pH 8, 25 °C; Km(D-Glucose) 0.00122 ± 2e-05 M, kcat/Km(D-Glucose) 8.92e+04 M^-1 s^-1, concentration(O2) 0.00107 M, Vmax 0.000435 ± 3.333e-06 katal g^-1, kcat 108.8 s^-1
  - forward direction; rate law Ping Pong Bi Bi; pH 9, 25 °C; Km(D-Glucose) 0.00114 ± 1e-05 M, kcat 105.2 s^-1, concentration(O2) 0.00107 M, Vmax 0.00042 ± 3.333e-06 katal g^-1, kcat/Km(D-Glucose) 9.23e+04 M^-1 s^-1
Phlebiopsis gigantea: pyranose oxidase (EC 1.1.3.10).
  - forward direction; pH 6.5, 30 °C; Km(D-Glucose) 0.0011 M, Vmax 0.0001733 mol s^-1 g^-1, kcat/Km(D-Glucose) 5.046e+04 M^-1 s^-1
Phlebiopsis gigantea: pyranose oxidase (EC 1.1.3.10), p2ox (Q6UG02). Source: Engineering of pyranose 2-oxidase from Peniophora gigantea towards improved thermostability and catalytic efficiency (PMID 15660220).
  - forward direction; tissue mycelium; recombinant; pH 6.5, 30 °C; kcat/Km(D-Glucose) 1.488e+04 M^-1 s^-1, Vmax 4.5e-05 mol s^-1 g^-1, Km(D-Glucose) 0.0008 M
Trametes ochracea: pyranose oxidase (EC 1.1.3.10), p2o (Q7ZA32). Source: Purification and characterization of pyranose oxidase from the white rot fungus Trametes multicolor (PMID 11472941).
  - forward direction; tissue mycelium; rate law Michaelis-Menten; recombinant; pH 6.5, 30 °C; Km(D-Glucose) 0.00074 M, Vmax 0.0002 mol s^-1 g^-1, kcat 54 s^-1, kcat/Km(D-Glucose) 7.3e+04 M^-1 s^-1
  - forward direction; tissue mycelium; rate law Michaelis-Menten; recombinant; pH 6.5, 30 °C; kcat/Km(O2) 7.9e+05 M^-1 s^-1, Vmax 0.0002667 mol s^-1 g^-1, kcat 71 s^-1, concentration(D-Glucose) 0.1 M, Km(O2) 9e-05 M

Reaction: O2 + D-Glucose <-> 2-Dehydro-D-glucose + H2O2 (SABIO-RK)